Diphosphate (part 2 of 3)
KEGG compound C00013

## Reactions
2 Geranylgeranyl diphosphate <=> all-trans-Phytoene + 2 Diphosphate (R07916, EC 2.5.1.32)
Naringenin chalcone + Dimethylallyl diphosphate <=> Desmethylxanthohumol + Diphosphate (R08003)
Dimethylallyl diphosphate + ATP <=> Isopentenyladenosine-5'-triphosphate + Diphosphate (R08051, EC 2.5.1.112)
Dimethylallyl diphosphate + ADP <=> Isopentenyladenosine-5'-diphosphate + Diphosphate (R08052, EC 2.5.1.112)
2 GTP <=> 3',5'-Cyclic diGMP + 2 Diphosphate (R08057, EC 2.7.7.65)
Citronellate + CoA + ATP <=> Citronellyl-CoA + AMP + Diphosphate (R08088, EC 6.2.1.-)
4-Fluorobenzoate + CoA + ATP <=> 4-Fluorobenzoyl-CoA + AMP + Diphosphate (R08117, EC 6.2.1.33)
Dimethylallyl diphosphate <=> Isoprene + Diphosphate (R08199, EC 4.2.3.27)
ATP + L-Serine + tRNA(Sec) <=> AMP + Diphosphate + L-Seryl-tRNA(Sec) (R08218, EC 6.1.1.11)
5-FU + 5-Phospho-alpha-D-ribose 1-diphosphate <=> 5-Fluorouridine monophosphate + Diphosphate (R08231, EC 2.4.2.10)
6-Mercaptopurine + 5-Phospho-alpha-D-ribose 1-diphosphate <=> 6-Thioinosine-5'-monophosphate + Diphosphate (R08237, EC 2.4.2.8)
6-Methylmercaptopurine + 5-Phospho-alpha-D-ribose 1-diphosphate <=> 6-Methylthiopurine 5'-monophosphate ribonucleotide + Diphosphate (R08238, EC 2.4.2.8)
6-Mercaptopurine ribonucleoside triphosphate + H2O <=> 6-Thioinosine-5'-monophosphate + Diphosphate (R08243, EC 3.6.1.66)
6-Thioxanthine 5'-monophosphate + ATP + L-Glutamine + H2O <=> 6-Thioguanosine monophosphate + AMP + Diphosphate + L-Glutamate (R08244, EC 6.3.5.2)
Thioguanine + 5-Phospho-alpha-D-ribose 1-diphosphate <=> 6-Thioguanosine monophosphate + Diphosphate (R08245, EC 2.4.2.8)
trans,trans-Farnesyl diphosphate <=> (E)-alpha-Bisabolene + Diphosphate (R08370, EC 4.2.3.38)
trans,trans-Farnesyl diphosphate <=> Humulene + Diphosphate (R08373, EC 4.2.3.104)
trans,trans-Farnesyl diphosphate + H2O <=> Nerolidol + Diphosphate (R08374, EC 4.2.3.48)
Geranyl diphosphate <=> Car-3-ene + Diphosphate (R08395)
Geranyl diphosphate + H2O <=> Geraniol + Diphosphate (R08396, EC 3.1.7.11, 3.1.7.3)
poly-cis-Polyprenyl diphosphate + Isopentenyl diphosphate <=> poly-cis-Polyprenyl diphosphate longer by one C5 unit + Diphosphate (R08400, EC 2.5.1.20)
Geranyl diphosphate + Isopentenyl diphosphate <=> 2-cis,6-trans-Farnesyl diphosphate + Diphosphate (R08528, EC 2.5.1.68)
(+)-Bornyl diphosphate + H2O <=> (+)-Borneol + Diphosphate (R08529, EC 3.1.7.3)
trans,trans-Farnesyl diphosphate <=> gamma-Humulene + Diphosphate (R08540, EC 4.2.3.56)
trans,trans-Farnesyl diphosphate <=> beta-Caryophyllene + Diphosphate (R08541, EC 4.2.3.57)
trans,trans-Farnesyl diphosphate <=> Longifolene + Diphosphate (R08542, EC 4.2.3.58)
trans,trans-Farnesyl diphosphate + 2 H2O <=> Geosmin + Diphosphate + Acetone (R08543, EC 4.1.99.16, 4.2.3.22)
trans,trans-Farnesyl diphosphate <=> Germacrene B + Diphosphate (R08545, EC 4.2.3.71)
trans,trans-Farnesyl diphosphate <=> beta-Selinene + Diphosphate (R08546, EC 4.2.3.66)
O-Phospho-L-serine + tRNA(Cys) + ATP <=> O-Phosphoseryl-tRNA(Cys) + Diphosphate + AMP (R08576, EC 6.1.1.27)
ATP + L-Pyrrolysine + tRNA(Pyl) <=> AMP + Diphosphate + L-Pyrrolysyl-tRNA(Pyl) (R08578, EC 6.1.1.26)
trans,trans-Farnesyl diphosphate <=> (+)-Valencene + Diphosphate (R08691, EC 4.2.3.73)
trans,trans-Farnesyl diphosphate <=> beta-Farnesene + Diphosphate (R08695, EC 4.2.3.47)
trans,trans-Farnesyl diphosphate <=> alpha-Farnesene + Diphosphate (R08696, EC 4.2.3.46)
trans,trans-Farnesyl diphosphate + H2O <=> (2E,6E)-Farnesol + Diphosphate (R08697, EC 3.1.7.6)
tRNA uridine + [Enzyme]-S-sulfanylcysteine + ATP <=> tRNA containing 2-thiouridine + [Enzyme]-cysteine + AMP + Diphosphate (R08700, EC 2.8.1.13)
3alpha,7alpha,12alpha-Trihydroxy-5beta-cholestanoate + ATP + CoA <=> (25R)-3alpha,7alpha,12alpha-Trihydroxy-5beta-cholestan-26-oyl-CoA + AMP + Diphosphate (R08733, EC 6.2.1.7)
3alpha,7alpha-Dihydroxy-5beta-cholestanate + ATP + CoA <=> (25R)-3alpha,7alpha-Dihydroxy-5beta-cholestanoyl-CoA + AMP + Diphosphate (R08738, EC 6.2.1.7)
Chenodeoxycholoyl-CoA + AMP + Diphosphate <=> Chenodeoxycholate + CoA + ATP (R08743, EC 6.2.1.7)
all-trans-Nonaprenyl diphosphate + Isopentenyl diphosphate <=> all-trans-Decaprenyl diphosphate + Diphosphate (R08747, EC 2.5.1.-)
trans,trans,cis-Geranylgeranyl diphosphate + Isopentenyl diphosphate <=> di-trans,poly-cis-Pentaprenyl diphosphate + Diphosphate (R08748, EC 2.5.1.-)
di-trans,poly-cis-Pentaprenyl diphosphate + Isopentenyl diphosphate <=> di-trans,poly-cis-Hexaprenyl diphosphate + Diphosphate (R08749, EC 2.5.1.-)
di-trans,poly-cis-Hexaprenyl diphosphate + Isopentenyl diphosphate <=> di-trans,poly-cis-Heptaprenyl diphosphate + Diphosphate (R08750, EC 2.5.1.-)
di-trans,poly-cis-Heptaprenyl diphosphate + Isopentenyl diphosphate <=> di-trans,poly-cis-Octaprenyl diphosphate + Diphosphate (R08751, EC 2.5.1.-)
di-trans,poly-cis-Octaprenyl diphosphate + Isopentenyl diphosphate <=> di-trans,poly-cis-Nonaprenyl diphosphate + Diphosphate (R08752, EC 2.5.1.-)
di-trans,poly-cis-Nonaprenyl diphosphate + Isopentenyl diphosphate <=> di-trans,poly-cis-Decaprenyl diphosphate + Diphosphate (R08753, EC 2.5.1.-)
Homogentisate + all-trans-Nonaprenyl diphosphate <=> 2-Methyl-6-solanyl-1,4-benzoquinol + Diphosphate + CO2 (R08782, EC 2.5.1.117)
UTP + alpha-D-Aldose 1-phosphate <=> Diphosphate + UDP-sugar (R08845, EC 2.7.7.64)
Phosphonoformate + CTP <=> Phosphonoformyl-CMP + Diphosphate (R08867, EC 2.7.7.93)
N-Acetyldemethylphosphinothricin + 2 L-Alanine + 3 ATP + H2O <=> N-Acetyldemethylphosphinothricin tripeptide + 3 AMP + 3 Diphosphate (R08872)
5-Phospho-alpha-D-ribose 1-diphosphate + Neamine <=> Diphosphate + 5''-Phosphoribostamycin (R08898, EC 2.4.2.49)
2 Dimethylallyl diphosphate <=> Diphosphate + Chrysanthemyl diphosphate (R08948, EC 2.5.1.67)
2 Dimethylallyl diphosphate <=> Diphosphate + Lavandulyl diphosphate (R08950, EC 2.5.1.69)
Dimethylallyl diphosphate + Naringenin <=> Diphosphate + Sophoraflavanone B (R08951, EC 2.5.1.70)
Dimethylallyl diphosphate + Leachianone G <=> Diphosphate + Sophoraflavanone G (R08952, EC 2.5.1.71)
CTP + 2,3-Bis-(O-geranylgeranyl)-sn-glycerol 1-phosphate <=> Diphosphate + CDP-2,3-bis-(O-geranylgeranyl)-sn-glycerol (R08966, EC 2.7.7.67)
Geranylgeranyl diphosphate + 2 H2O <=> Sclareol + Diphosphate (R08992)
Geranylgeranyl diphosphate + H2O <=> Geranylgeraniol + Diphosphate (R08993, EC 3.1.7.5)
Umbelliferone + Dimethylallyl diphosphate <=> Demethylsuberosin + Diphosphate (R08996, EC 2.5.1.139)
Umbelliferone + Dimethylallyl diphosphate <=> Osthenol + Diphosphate (R09000, EC 2.5.1.139)
4-Hydroxybenzoate + Geranyl diphosphate <=> Geranyl-hydroxybenzoate + Diphosphate (R09040, EC 2.5.1.93)
ATP + Gentamicin A <=> Diphosphate + 2''-Adenylylgentamicin A (R09047, EC 2.7.7.46)
Bacteriochlorophyllide c + trans,trans-Farnesyl diphosphate <=> Bacteriochlorophyll c + Diphosphate (R09064, EC 2.5.1.-)
Bacteriochlorophyllide d + trans,trans-Farnesyl diphosphate <=> Bacteriochlorophyll d + Diphosphate (R09065, EC 2.5.1.-)
Chlorophyllide b + Phytyl diphosphate <=> Chlorophyll b + Diphosphate (R09067, EC 2.5.1.62)
Copalyl diphosphate <=> Isopimara-7,15-diene + Diphosphate (R09111, EC 4.2.3.44)
9alpha-Copalyl diphosphate <=> Stemar-13-ene + Diphosphate (R09115, EC 4.2.3.33)
9alpha-Copalyl diphosphate <=> Stemod-13(17)-ene + Diphosphate (R09116, EC 4.2.3.34)
9alpha-Copalyl diphosphate <=> 9beta-Pimara-7,15-diene + Diphosphate (R09117, EC 4.2.3.35)
ent-Copalyl diphosphate <=> ent-Cassa-12,15-diene + Diphosphate (R09119, EC 4.2.3.28)
ent-Copalyl diphosphate <=> (+)-Sandaracopimaradiene + Diphosphate (R09120, EC 4.2.3.29)
ent-Copalyl diphosphate <=> ent-Pimara-8(14),15-diene + Diphosphate (R09121, EC 4.2.3.30)
Geranylgeranyl diphosphate <=> Fusicocca-2,10(14)-diene + Diphosphate (R09123, EC 4.2.3.43)
trans,trans-Farnesyl diphosphate + H2O <=> 8-epi-Cedrol + Diphosphate (R09140, EC 4.2.3.39)
ATP + Malonyl-CoA + L-Glutamine + H2O <=> AMP + Diphosphate + Malonamoyl-CoA + L-Glutamate (R09195, EC 6.3.5.-)
2-cis,6-trans-Farnesyl diphosphate + 7 Isopentenyl diphosphate <=> trans,octacis-Decaprenyl diphosphate + 7 Diphosphate (R09244, EC 2.5.1.86)
trans,trans-Farnesyl diphosphate + 3 Isopentenyl diphosphate <=> all-trans-Hexaprenyl diphosphate + 3 Diphosphate (R09245, EC 2.5.1.83)
Geranylgeranyl diphosphate + 2 Isopentenyl diphosphate <=> all-trans-Hexaprenyl diphosphate + 2 Diphosphate (R09246, EC 2.5.1.82)
trans,trans-Farnesyl diphosphate + 4 Isopentenyl diphosphate <=> all-trans-Heptaprenyl diphosphate + 4 Diphosphate (R09247, EC 2.5.1.30)
trans,trans-Farnesyl diphosphate + 5 Isopentenyl diphosphate <=> all-trans-Octaprenyl diphosphate + 5 Diphosphate (R09248, EC 2.5.1.90)
trans,trans-Farnesyl diphosphate + 7 Isopentenyl diphosphate <=> all-trans-Decaprenyl diphosphate + 7 Diphosphate (R09249, EC 2.5.1.91)
Geranyl diphosphate + 7 Isopentenyl diphosphate <=> all-trans-Nonaprenyl diphosphate + 7 Diphosphate (R09250, EC 2.5.1.84)
Geranylgeranyl diphosphate + 5 Isopentenyl diphosphate <=> all-trans-Nonaprenyl diphosphate + 5 Diphosphate (R09251, EC 2.5.1.85)
4-Hydroxybutanoic acid + ATP + CoA <=> 4-Hydroxybutyryl-CoA + AMP + Diphosphate (R09279, EC 6.2.1.40)
3-Hydroxypropionyl-CoA + Diphosphate + AMP <=> 3-Hydroxypropanoate + CoA + ATP (R09286, EC 6.2.1.36)
ATP + (R)-4-Phosphopantoate + beta-Alanine <=> AMP + Diphosphate + D-4'-Phosphopantothenate (R09379, EC 6.3.2.36)
tRNA precursor + 2 CTP + ATP <=> tRNA with a 3' CCA end + 3 Diphosphate (R09382, EC 2.7.7.72)
tRNA precursor + CTP <=> tRNA with a 3' cytidine + Diphosphate (R09383, EC 2.7.7.72)
tRNA with a 3' cytidine + CTP <=> tRNA with a 3' CC end + Diphosphate (R09384, EC 2.7.7.72)
tRNA with a 3' CC end + ATP <=> tRNA with a 3' CCA end + Diphosphate (R09386, EC 2.7.7.72)
(2S)-2-Phospholactate + GTP <=> (2S)-Lactyl-2-diphospho-5'-guanosine + Diphosphate (R09397, EC 2.7.7.68)
ATP + Acetate + Acyl-carrier protein <=> AMP + Diphosphate + Acetyl-[acyl-carrier protein] (R09475, EC 6.2.1.35)
trans,trans-Farnesyl diphosphate <=> Zingiberene + Diphosphate (R09525, EC 4.2.3.65)
trans,trans-Farnesyl diphosphate + H2O <=> beta-Eudesmol + Diphosphate (R09526, EC 4.2.3.68)
trans,trans-Farnesyl diphosphate <=> (+)-Germacrene D + Diphosphate (R09558, EC 4.2.3.77)
trans,trans-Farnesyl diphosphate <=> 5-Epiaristolochene + Diphosphate (R09574, EC 4.2.3.61)
ATP + 3-Hydroxybenzoate + CoA <=> AMP + Diphosphate + 3-Hydroxybenzoyl-CoA (R09589, EC 6.2.1.37)
1-O-(2-Amino-2-deoxy-alpha-D-glucopyranosyl)-1D-myo-inositol + L-Cysteine + ATP <=> 1-O-[2-(L-Cysteinamido)-2-deoxy-alpha-D-glucopyranosyl]-1D-myo-inositol + AMP + Diphosphate (R09591, EC 6.3.1.13)
[tRNA(Ile2)]-cytidine34 + L-Lysine + ATP <=> [tRNA(Ile2)]-lysidine34 + AMP + Diphosphate + H2O (R09597, EC 6.3.4.19)
trans,trans-Farnesyl diphosphate <=> (-)-alpha-Gurjunene + Diphosphate (R09606, EC 4.2.3.72)
2-cis,6-cis-Farnesyl diphosphate <=> (-)-endo-alpha-Bergamotene + Diphosphate (R09607, EC 4.2.3.54)
2-cis,6-cis-Farnesyl diphosphate <=> (+)-alpha-Santalene + Diphosphate (R09608, EC 4.2.3.50)
2-cis,6-cis-Farnesyl diphosphate <=> (+)-endo-beta-Bergamotene + Diphosphate (R09609, EC 4.2.3.53)
2-cis,6-trans-Farnesyl diphosphate <=> (-)-gamma-Cadinene + Diphosphate (R09610, EC 4.2.3.62)
trans,trans-Farnesyl diphosphate <=> (+)-alpha-Barbatene + Diphosphate (R09614, EC 4.2.3.69)
trans,trans-Farnesyl diphosphate <=> (+)-Cubenene + Diphosphate (R09615, EC 4.2.3.63)
trans,trans-Farnesyl diphosphate <=> (+)-delta-Selinene + Diphosphate (R09616, EC 4.2.3.76)
trans,trans-Farnesyl diphosphate + H2O <=> (+)-Epicubenol + Diphosphate (R09617, EC 4.2.3.64)
trans,trans-Farnesyl diphosphate + H2O <=> (3R,6E)-Nerolidol + Diphosphate (R09618, EC 4.2.3.49)
trans,trans-Farnesyl diphosphate <=> (E)-gamma-Bisabolene + Diphosphate (R09619, EC 4.2.3.59)
trans,trans-Farnesyl diphosphate <=> gamma-Bisabolene + Diphosphate (R09620, EC 4.2.3.40)
trans,trans-Farnesyl diphosphate <=> (S)-beta-Bisabolene + Diphosphate (R09623, EC 4.2.3.55)
trans,trans-Farnesyl diphosphate <=> Germacrene C + Diphosphate (R09624, EC 4.2.3.60)
trans,trans-Farnesyl diphosphate <=> cis-Muurola-3,5-diene + Diphosphate (R09626, EC 4.2.3.67)
trans,trans-Farnesyl diphosphate <=> cis-Muurola-4(14),5-diene + Diphosphate (R09627, EC 4.2.3.67)
trans,trans-Farnesyl diphosphate + H2O <=> (-)-Drimenol + Diphosphate (R09628, EC 4.2.3.194)
trans,trans-Farnesyl diphosphate + H2O <=> Patchoulol + Diphosphate (R09629, EC 4.2.3.70)
trans,trans-Farnesyl diphosphate + H2O <=> Presilphiperfolan-8beta-ol + Diphosphate (R09630, EC 4.2.3.74)
Dimethylallyl diphosphate + 2 Isopentenyl diphosphate <=> 2 Diphosphate + 2-cis,6-cis-Farnesyl diphosphate (R09633, EC 2.5.1.92)
Dimethylallyl diphosphate + L-Tryptophan <=> Diphosphate + 7-(3-Methylbut-2-enyl)-L-tryptophan (R09638, EC 2.5.1.80)
CTP + 1D-myo-Inositol 3-phosphate <=> Diphosphate + CDP-1L-myo-inositol (R09669, EC 2.7.7.74)
ent-Copalyl diphosphate <=> ent-Pimara-9(11),15-diene + Diphosphate (R09681, EC 4.2.3.31)
Terpentedienyl diphosphate <=> Terpentetriene + Diphosphate (R09684, EC 4.2.3.36)
Geranylgeranyl diphosphate <=> Elisabethatriene + Diphosphate (R09685, EC 4.2.3.41)
Copalyl diphosphate + H2O <=> Phyllocladan-16alpha-ol + Diphosphate (R09686, EC 4.2.3.45)
Neryl diphosphate <=> beta-Phellandrene + Diphosphate (R09687, EC 4.2.3.51)
ATP + Molybdopterin <=> Diphosphate + Adenylated molybdopterin (R09726, EC 2.7.7.75)
Geranylgeranyl diphosphate + 7 Isopentenyl diphosphate <=> 7 Diphosphate + tritrans,heptacis-Undecaprenyl diphosphate (R09730, EC 2.5.1.89)
2-cis,6-trans-Farnesyl diphosphate + n Isopentenyl diphosphate <=> n Diphosphate + trans,polycis-Polyprenyl diphosphate (R09731, EC 2.5.1.88)
D-glycero-alpha-D-manno-Heptose 1-phosphate + GTP <=> GDP-D-glycero-alpha-D-manno-heptose + Diphosphate (R09772, EC 2.7.7.71)
trans,trans-Farnesyl diphosphate + H2O <=> alpha-Eudesmol + Diphosphate (R09788, EC 4.2.3.85)
trans,trans-Farnesyl diphosphate + H2O <=> 10-epi-gamma-Eudesmol + Diphosphate (R09789, EC 4.2.3.84)
Presqualene diphosphate <=> 4,4'-Diapophytoene + Diphosphate (R09793, EC 2.5.1.96)
8-Oxo-dGTP + H2O <=> 8-Oxo-dGMP + Diphosphate (R09832, EC 3.6.1.55)
2-Hydroxy-dATP + H2O <=> 2-Hydroxy-dAMP + Diphosphate (R09833, EC 3.6.1.56)
Pseudaminic acid + CTP <=> CMP-pseudaminic acid + Diphosphate (R09843, EC 2.7.7.81)
trans,trans-Farnesyl diphosphate + Protein-cysteine <=> S-Farnesyl protein + Diphosphate (R09844, EC 2.5.1.58)
Geranylgeranyl diphosphate + H2O <=> (13E)-Labda-7,13-dien-15-ol + Diphosphate (R09874, EC 3.1.7.10)
trans,trans-Farnesyl diphosphate <=> 7-epi-alpha-Selinene + Diphosphate (R09886, EC 4.2.3.86)
trans,trans-Farnesyl diphosphate <=> alpha-Guaiene + Diphosphate (R09887, EC 4.2.3.87)
trans,trans-Farnesyl diphosphate <=> Viridiflorene + Diphosphate (R09888, EC 4.2.3.88)
trans,trans-Farnesyl diphosphate <=> (+)-beta-Caryophyllene + Diphosphate (R09889, EC 4.2.3.89)
trans,trans-Farnesyl diphosphate <=> 5-epi-alpha-Selinene + Diphosphate (R09890, EC 4.2.3.90)
trans,trans-Farnesyl diphosphate + H2O <=> Cubebol + Diphosphate (R09891, EC 4.2.3.91)
trans,trans-Farnesyl diphosphate <=> (+)-gamma-Cadinene + Diphosphate (R09892, EC 4.2.3.92)
trans,trans-Farnesyl diphosphate <=> delta-Guaiene + Diphosphate (R09893, EC 4.2.3.93)
trans,trans-Farnesyl diphosphate <=> gamma-Curcumene + Diphosphate (R09894, EC 4.2.3.94)
trans,trans-Farnesyl diphosphate <=> (-)-alpha-Cuprenene + Diphosphate (R09895, EC 4.2.3.95)
trans,trans-Farnesyl diphosphate + H2O <=> Avermitilol + Diphosphate (R09896, EC 4.2.3.96)
trans,trans-Farnesyl diphosphate <=> (-)-delta-Cadinene + Diphosphate (R09897, EC 4.2.3.97)
trans,trans-Farnesyl diphosphate + H2O <=> (+)-T-Muurolol + Diphosphate (R09898, EC 4.2.3.98)
9alpha-Copalyl diphosphate <=> (12E)-9alpha-Labda-8(17),12,14-triene + Diphosphate (R09899, EC 4.2.3.99)
trans,trans-Farnesyl diphosphate <=> Bicyclogermacrene + Diphosphate (R09900, EC 4.2.3.100)
trans,trans-Farnesyl diphosphate <=> 7-epi-Sesquithujene + Diphosphate (R09901, EC 4.2.3.101)
trans,trans-Farnesyl diphosphate <=> Sesquithujene + Diphosphate (R09902, EC 4.2.3.102)
ent-Copalyl diphosphate <=> ent-Isokaurene + Diphosphate (R09903, EC 4.2.3.103)
Geranyl diphosphate <=> Tricyclene + Diphosphate (R09961, EC 4.2.3.105)
Geranyl diphosphate <=> (E)-beta-Ocimene + Diphosphate (R09962, EC 4.2.3.106)
Geranyl diphosphate <=> (+)-3-Carene + Diphosphate (R09963, EC 4.2.3.107)
Geranyl diphosphate + H2O <=> 1,8-Cineole + Diphosphate (R09964, EC 4.2.3.108)
Geranyl diphosphate <=> (-)-Sabinene + Diphosphate (R09965, EC 4.2.3.109)
Geranyl diphosphate <=> (+)-Sabinene + Diphosphate (R09966, EC 4.2.3.110)
Geranyl diphosphate + H2O <=> (R)-(+)-alpha-Terpineol + Diphosphate (R09968, EC 4.2.3.112)
Geranyl diphosphate <=> gamma-Terpinene + Diphosphate (R09969, EC 4.2.3.114)
Geranyl diphosphate <=> alpha-Terpinene + Diphosphate (R09970, EC 4.2.3.115)
Geranyl diphosphate <=> (+)-Camphene + Diphosphate (R09971, EC 4.2.3.116)
Geranyl diphosphate <=> (-)-Camphene + Diphosphate (R09972, EC 4.2.3.117)
(E)-2-Methylgeranyl diphosphate + H2O <=> 2-Methylisoborneol + Diphosphate (R09973, EC 4.2.3.118)
Geranyl diphosphate <=> (+)-alpha-Pinene + Diphosphate (R09974, EC 4.2.3.121)
Geranyl diphosphate <=> (+)-beta-Pinene + Diphosphate (R09975, EC 4.2.3.122)
trans,trans-Farnesyl diphosphate <=> beta-Sesquiphellandrene + Diphosphate (R09976, EC 4.2.3.123)
[(1R)-2,2,3-Trimethyl-5-oxocyclopent-3-enyl]acetate + ATP + CoA <=> AMP + Diphosphate + [(1R)-2,2,3-Trimethyl-5-oxocyclopent-3-enyl]acetyl-CoA (R10003, EC 6.2.1.38)
trans,trans-Farnesyl diphosphate <=> alpha-Muurolene + Diphosphate (R10004, EC 4.2.3.125)
trans,trans-Farnesyl diphosphate <=> gamma-Muurolene + Diphosphate (R10005, EC 4.2.3.126)
trans,trans-Farnesyl diphosphate <=> beta-Copaene + Diphosphate (R10006, EC 4.2.3.127)
trans,trans-Farnesyl diphosphate <=> beta-Cubebene + Diphosphate (R10007, EC 4.2.3.128)
trans,trans-Farnesyl diphosphate <=> (+)-Sativene + Diphosphate (R10008, EC 4.2.3.129)
all-trans-Heptaprenyl diphosphate <=> Tetraprenyl-beta-curcumene + Diphosphate (R10009, EC 4.2.3.130)
Citrate + N6-Acetyl-N6-hydroxy-L-lysine + ATP <=> N2-Citryl-N6-acetyl-N6-hydroxy-L-lysine + AMP + Diphosphate (R10090, EC 6.3.2.38)
N2-Citryl-N6-acetyl-N6-hydroxy-L-lysine + N6-Acetyl-N6-hydroxy-L-lysine + ATP <=> Aerobactin + AMP + Diphosphate (R10091, EC 6.3.2.39)
Decaprenol phosphate + 5-Phospho-alpha-D-ribose 1-diphosphate <=> trans,octacis-Decaprenylphospho-beta-D-ribofuranose 5-phosphate + Diphosphate (R10095, EC 2.4.2.45)
Geranyl diphosphate + 2,4-Dihydroxy-6-pentylbenzoate <=> Diphosphate + Cannabigerolate (R10176, EC 2.5.1.102)
2 Geranylgeranyl diphosphate <=> 15-cis-Phytoene + 2 Diphosphate (R10177, EC 2.5.1.32)
CTP + N,N'-Diacetyllegionaminate <=> CMP-N,N'-diacetyllegionaminate + Diphosphate (R10182, EC 2.7.7.82)
UTP + N-Acetyl-alpha-D-galactosamine 1-phosphate <=> Diphosphate + UDP-N-acetyl-D-galactosamine (R10183, EC 2.7.7.83)
alpha-D-Ribose 1-methylphosphonate 5-triphosphate + H2O <=> alpha-D-Ribose 1-methylphosphonate 5-phosphate + Diphosphate (R10186, EC 3.6.1.63)
C30 Botryococcene + NADP+ + Diphosphate <=> Presqualene diphosphate + NADPH + H+ (R10194, EC 1.3.1.97)
Fumigaclavine A + Dimethylallyl diphosphate <=> Fumigaclavine C + Diphosphate (R10201, EC 2.5.1.100)
Copal-8-ol diphosphate + H2O <=> Sclareol + Diphosphate (R10241, EC 4.2.3.141)
trans,trans-Farnesyl diphosphate <=> Delta6-Protoilludene + Diphosphate (R10271, EC 4.2.3.135)
trans,trans-Farnesyl diphosphate <=> (-)-alpha-Isocomene + Diphosphate (R10272, EC 4.2.3.136)
trans,trans-Farnesyl diphosphate <=> (E)-2-epi-beta-Caryophyllene + Diphosphate (R10273, EC 4.2.3.137)
trans,trans-Farnesyl diphosphate + H2O <=> (+)-epi-alpha-Bisabolol + Diphosphate (R10274, EC 4.2.3.138)
trans,trans-Farnesyl diphosphate <=> Valerena-4,7(11)-diene + Diphosphate (R10275, EC 4.2.3.139)
Copal-8-ol diphosphate <=> cis-Abienol + Diphosphate (R10276, EC 4.2.3.140)
2-cis,6-cis-Farnesyl diphosphate <=> 7-Epizingiberene + Diphosphate (R10284, EC 4.2.3.142)
5-Phospho-alpha-D-ribose 1-diphosphate + 4-Aminobenzoate <=> 4-(beta-D-Ribofuranosyl)aniline 5'-phosphate + CO2 + Diphosphate (R10337, EC 2.4.2.54)
6-Hydroxymethyl-7,8-dihydropterin diphosphate + 4-(beta-D-Ribofuranosyl)aniline 5'-phosphate <=> N-[(7,8-Dihydropterin-6-yl)methyl]-4-(beta-D-ribofuranosyl)aniline 5'-phosphate + Diphosphate (R10339, EC 2.5.1.105)
Dimethylallyl diphosphate + Brevianamide F <=> Diphosphate + Tryprostatin B (R10340, EC 2.5.1.106)
Dimethylallyl diphosphate + Verruculogen <=> Diphosphate + Fumitremorgin A (R10341, EC 2.5.1.107)
2 ATP <=> 2 Diphosphate + Cyclic di-3',5'-adenylate (R10342, EC 2.7.7.85)
GTP + H2O <=> 7,8-Dihydroneopterin 2',3'-cyclic phosphate + Formate + Diphosphate (R10348, EC 3.5.4.39)
Geranylgeranyl diphosphate + Indoleglycerol phosphate <=> 3-Geranylgeranylindole + D-Glyceraldehyde 3-phosphate + Diphosphate (R10349)
Paxilline + 2 Dimethylallyl diphosphate <=> 21,22-Diprenylpaxilline + 2 Diphosphate (R10360)
Paspalinine + Dimethylallyl diphosphate <=> Aflatrem + Diphosphate (R10365, EC 2.5.1.-)
Terpendole I + 2 Dimethylallyl diphosphate <=> 20,21-Diprenylterpendole I + 2 Diphosphate (R10369)
Lolitriol + Dimethylallyl diphosphate <=> Lolitrem E + Diphosphate (R10370, EC 2.5.1.-)
Terpendole I + Dimethylallyl diphosphate <=> Terpendole J + Diphosphate (R10380, EC 2.5.1.-)
Terpendole C + 2 Dimethylallyl diphosphate <=> 20,21-Diprenylterpendole C + 2 Diphosphate (R10383)
Terpendole J + 2 Dimethylallyl diphosphate <=> 20,21-Diprenylterpendole J + 2 Diphosphate (R10384)
ATP + 3-Dimethylallyl-4-hydroxybenzoate + 3-Amino-4,7-dihydroxycoumarin <=> AMP + Diphosphate + 8-Demethylnovobiocic acid (R10453, EC 6.3.1.15)
Dimethylallyl diphosphate + Brevianamide F <=> Diphosphate + Deoxybrevianamide E (R10456, EC 2.5.1.109)
Dimethylallyl diphosphate + 12alpha,13alpha-Dihydroxyfumitremorgin C <=> Diphosphate + Fumitremorgin B (R10457, EC 2.5.1.110)
ATP + GTP <=> 2 Diphosphate + Cyclic GMP-AMP (R10462, EC 2.7.7.86)
L-Threonine + ATP + HCO3- + H+ <=> L-Threonylcarbamoyladenylate + Diphosphate + H2O (R10463, EC 2.7.7.87)
trans,trans-Farnesyl diphosphate + H2O <=> Kunzeaol + Diphosphate (R10493, EC 4.2.3.143)
2 ATP + S-Adenosyl-L-methionine + Anthranilate + L-Phenylalanine <=> Cyclopeptine + 2 AMP + 2 Diphosphate + S-Adenosyl-L-homocysteine (R10495, EC 6.3.2.40)
Geranylgeranyl diphosphate + H2O <=> (E,E)-Geranyllinalool + Diphosphate (R10533, EC 4.2.3.144)
GTP + RNA 3'-terminal-phosphate <=> GMP + Diphosphate + RNA terminal-2',3'-cyclic-phosphate (R10537, EC 6.5.1.5)
Carbamoyl phosphate + ATP + H2O <=> Diphosphate + O-Carbamoyladenylate + Orthophosphate (R10541, EC 6.1.2.2)
ATP + (2S,5S)-trans-Carboxymethylproline <=> AMP + Diphosphate + (3S,5S)-Carbapenam-3-carboxylic acid (R10556, EC 6.3.3.6)
trans,trans-Farnesyl diphosphate <=> alpha-Copaene + Diphosphate (R10584, EC 4.2.3.133)
Copalyl diphosphate <=> Miltiradiene + Diphosphate (R10585, EC 4.2.3.131)
trans,trans-Farnesyl diphosphate <=> (+)-beta-Chamigrene + Diphosphate (R10598, EC 4.2.3.78)
trans,trans-Farnesyl diphosphate <=> (+)-Thujopsene + Diphosphate (R10599, EC 4.2.3.79)
L-Tryptophan + L-Proline + 2 ATP <=> Brevianamide F + 2 AMP + 2 Diphosphate (R10661)
2'-(5-Triphosphoribosyl)-3'-dephospho-CoA + Apo-[acyl-carrier protein] <=> Acyl-carrier protein + Diphosphate (R10706, EC 2.7.7.61, 2.7.7.66)
Geranylgeranyl diphosphate + Homogentisate <=> Diphosphate + 6-Geranylgeranyl-2-methylbenzene-1,4-diol + CO2 (R10708, EC 2.5.1.116)
4-Amino-5-hydroxymethyl-2-methylpyrimidine diphosphate + 2-(2-Carboxy-4-methylthiazol-5-yl)ethyl phosphate <=> Thiamin monophosphate + Diphosphate + CO2 (R10712, EC 2.5.1.3)
trans,trans-Farnesyl diphosphate <=> alpha-Longipinene + Diphosphate (R10726, EC 4.2.3.80)
trans,trans-Farnesyl diphosphate <=> (-)-exo-alpha-Bergamotene + Diphosphate (R10732, EC 4.2.3.81)
trans,trans-Farnesyl diphosphate <=> (+)-alpha-Santalene + Diphosphate (R10733, EC 4.2.3.82)
trans,trans-Farnesyl diphosphate <=> beta-Santalene + Diphosphate (R10734, EC 4.2.3.83)
all-trans-Polyprenyl diphosphate + 1,4-Dihydroxy-2-naphthoate <=> Demethylmenaquinol + Diphosphate + CO2 (R10757, EC 2.5.1.74)
all-trans-Pentaprenyl diphosphate + H2O <=> Ophiobolin F + Diphosphate (R10762, EC 4.2.3.145)
Geranylgeranyl diphosphate + H2O <=> Cyclooctat-9-en-7-ol + Diphosphate (R10763, EC 4.2.3.146)
Tobramycin + Carbamoyl phosphate + ATP + H2O <=> Nebramycin 5' + AMP + Diphosphate + Orthophosphate (R10767, EC 6.1.2.2)
Kanamycin A + Carbamoyl phosphate + ATP + H2O <=> 6''-O-Carbamoylkanamycin A + AMP + Diphosphate + Orthophosphate (R10768, EC 6.1.2.2)
ATP + 3-[(3aS,4S,7aS)-7a-Methyl-1,5-dioxo-octahydro-1H-inden-4-yl]propanoate + CoA <=> AMP + Diphosphate + 3-[(3aS,4S,7aS)-7a-Methyl-1,5-dioxo-octahydro-1H-inden-4-yl]propanoyl-CoA (R10769, EC 6.2.1.41)
ATP + Delta4-Dafachronic acid + CoA <=> AMP + Diphosphate + (25S)-3-Oxocholest-4-en-26-oyl-CoA (R10770, EC 6.2.1.42)
ATP + 2-Hydroxy-7-methoxy-5-methyl-1-naphthoate + CoA <=> AMP + Diphosphate + 2-Hydroxy-7-methoxy-5-methyl-1-naphthoyl-CoA (R10771, EC 6.2.1.43)
n Nucleoside triphosphate <=> 5'-Triphospho-[mRNA](n) + (n-1) Diphosphate (R10813, EC 2.7.7.6)
5'-Triphospho-[mRNA] + H2O <=> 5'-Phospho-[mRNA] + Diphosphate (R10816, EC 3.6.1.-)
ATP + 3-(Methylthio)propanoate + CoA <=> AMP + Diphosphate + 3-(Methylthio)propanoyl-CoA (R10820, EC 6.2.1.44)
GTP + DNA(n) + 5'-Phospho-DNA(m) <=> GMP + Diphosphate + DNA(n+m) (R10823, EC 6.5.1.7)
5 ATP + 3 L-4-Hydroxyphenylglycine + L-Arginine + L-Serine + H2O <=> 5 AMP + 5 Diphosphate + Nocardicin G + L-4-Hydroxyphenylglycyl-L-arginine (R10880)
Geranylgeranyl diphosphate <=> Cembrene C + Diphosphate (R10896, EC 4.2.3.148)
Geranylgeranyl diphosphate + H2O <=> (R)-Nephthenol + Diphosphate (R10897, EC 4.2.3.149)
Geranylgeranyl diphosphate <=> Neocembrene + Diphosphate (R10898, EC 4.2.3.150)
Geranylgeranyl diphosphate + H2O <=> (1S,4E,8E,12E)-2,2,5,9,13-Pentamethylcyclopentadeca-4,8,12-trien-1-ol + Diphosphate (R10899, EC 4.2.3.151)
3 ATP <=> pppA2'p5'A2'p5'A + 2 Diphosphate (R10909, EC 2.7.7.84)
n ATP <=> 2-5A + (n-1) Diphosphate (R10910, EC 2.7.7.84)
ATP + Fumarate + L-2,3-Diaminopropanoate <=> AMP + Diphosphate + N3-Fumaroyl-L-2,3-diaminopropanoate (R10940, EC 6.3.2.46)
Dimethylallyl diphosphate + 5,10-Dihydrophenazine-1-carboxylate <=> Diphosphate + 9-(Dimethylallyl)-5,10-dihydrophenazine-1-carboxylate (R10966, EC 2.5.1.121)
Dimethylallyl diphosphate + L-Tyrosine <=> Diphosphate + 4-O-Dimethylallyl-L-tyrosine (R10968, EC 2.5.1.122)
Geranyl diphosphate + Flaviolin <=> 3-Linalylflaviolin + Diphosphate (R10969, EC 2.5.1.123)
N-Acetylmuramic acid alpha-1-phosphate + UTP <=> UDP-N-acetylmuramate + Diphosphate (R11025, EC 2.7.7.99)
[5-(Aminomethyl)furan-3-yl]methyl diphosphate + gamma-Glutamyltyramine <=> (4-{4-[2-(gamma-L-Glutamylamino)ethyl]phenoxymethyl}furan-2-yl)methanamine + Diphosphate (R11040, EC 2.5.1.131)
ATP + L-allo-Isoleucine + Peptidyl-carrier protein <=> AMP + Diphosphate + L-allo-Isoleucyl-[peptidyl-carrier protein] (R11084, EC 6.2.1.46)
Geranyl diphosphate + 2-O,3-Dimethylflaviolin <=> Diphosphate + 6-Linalyl-2-O,3-dimethylflaviolin (R11086, EC 2.5.1.124)
Geranyl diphosphate + 2-O,3-Dimethylflaviolin <=> Diphosphate + 7-O-Geranyl-2-O,3-dimethylflaviolin (R11087, EC 2.5.1.125)
5-Phospho-alpha-D-ribose 1-diphosphate + 4-Hydroxybenzoate <=> 4-(beta-D-Ribofuranosyl)phenol 5'-phosphate + CO2 + Diphosphate (R11102, EC 2.4.2.54)
ATP + (R)-Lipoate + [Lipoyl-carrier protein]-L-lysine <=> Protein N6-(lipoyl)lysine + AMP + Diphosphate (R11143, EC 6.3.1.20)
5'-Triphospho-[mRNA] + GDP <=> Diphosphate + G(5')pppPur-mRNA (R11203, EC 2.7.7.88)
1-epi-Valienol 1-phosphate + Nucleoside triphosphate <=> NDP-1-epi-valienol + Diphosphate (R11237, EC 2.7.7.91)
1,7-Diphospho-1-epi-valienol + Nucleoside triphosphate <=> NDP-1-epi-valienol 7-phosphate + Diphosphate (R11246, EC 2.7.7.91)
Kanamycin B + Carbamoyl phosphate + ATP + H2O <=> Nebramycin factor 4 + AMP + Diphosphate + Orthophosphate (R11279, EC 6.1.2.2)
5-Phospho-alpha-D-ribose 1-diphosphate + Paromamine <=> Diphosphate + 5''-Phosphoribosylparomamine (R11280, EC 2.4.2.-)
4-Amino-5-hydroxymethyl-2-methylpyrimidine diphosphate + 2-[(2R,5Z)-2-Carboxy-4-methylthiazol-5(2H)-ylidene]ethyl phosphate <=> Diphosphate + Thiamin monophosphate + CO2 (R11312, EC 2.5.1.3)
dTTP + H2O <=> dTMP + Diphosphate (R11323, EC 3.6.1.9, 3.6.1.-)
ATP + (S)-beta-Tyrosine + Peptidyl-carrier protein <=> AMP + Diphosphate + (S)-beta-Tyrosyl-[pcp] (R11367, EC 6.2.1.-)
